Serotonin receptor 2 and ELK-SRF/GATA4 signaling (part 1 of 2)
Homo sapiens pathway, WikiPathways WP732
Classified as: serotonin signaling pathway; neuron

This pathway depicts the downstream signaling of serotonin via receptors 2A, 2B, and 2C, resulting in the activation of ELK-SRF and GATA4.

Proteins on this pathway have targeted assays available via the CPTAC Assay Portal

How the pathway is wired (the order is not curated; it follows the arrows of the diagram):
1. Serotonin leads to HTR2B (dashed line; Regulation serotonin --+> HTR2B; 11487658 (CellType: neural) However, 5-HT has also been found to promote the development of enteric neurons and to enhance their extension of neurites by stimulating 5-HT 2B receptors (Fiorica-Howells et al., 2000 ).; PMID 11487658)
2. HTR2C needs Serotonin (dashed line; Regulation serotonin --+> HTR2C; 14988405 The 5-hydroxytryptamine type 2A (5-HT(2A)) receptor and the 5-HT(2C) receptor are closely related members of the G-protein-coupled receptors activated by serotonin that share very similar pharmacological profiles and cellular signaling pathways. 8626761 (CellLineName: 3T3) In related experiments with cells that stably overexpress 5-HT2aR, serotonin also increased PI turnover as well as the secretion of APPs, indicating that DNF is a nonselective agonist of both 5-HT2aR and 5-HT2cR (data not shown).; PMID 14988405, 8626761)
3. HTR2A needs Serotonin (Direct Regulation serotonin --+> HTR2A; 8808177 (Organ: blood vessel, CellType: neural) Stimulation of the 5-HT2A receptors by serotonin has been reported to exert an excitatory effect on neocortical neurons in rats and mice, to facilitate ischaemia-induced release of excitatory amino acids and to mediate the vasomotor constrictor component of the response of blood vessels to 5-HT. 5-HT2A receptor antagonists have, therefore, been proposed as potential protectants against the effects of cerebral ischaemia. 14654098 (Organ: hippocampal, CellType: neural) High doses of 5-HT also recruited both 5-HT2 and 5-HT3 receptors, causing an increase in the rate and amplitude of sIPSCs. cOA (1 microM), in the presence of Y 25130, failed to potentiate the 5-HT2 receptor induced enhancement of sIPSCs. 11157082 Since 5-HT enhances GABA release ( Liu and Alreja 1997 ), 5-HT2A receptor blockade of clozapine may directly reduce pallidal GABA release. 10431683 Mirtazapine is an atypical antidepressant with alpha 2 adrenergic antagonist and serotonin 5-HT2 and 5-HT3 receptor-blocking activity. 8627578 Neomycin (3 mM) inhibited maximal 5-HT-induced contraction by approximately 50% without inhibiting [3H]5-HT binding to 5-HT2A receptors. 9016798 (Tissue: crypt) Superfusing 5-HT (10 microM) in the bath solution increased both K+ and Cl- currents, which were antagonized by the presence of ketanserin (1 microM), a selective 5-HT2A antagonist, in the bath solution. 9272731 (Tissue: mesangia) The L-type channel blocker verapamil, however, dose-dependently (0.1-10 microM) and specifically inhibited 5-HT-elicited Ca2+ signals by interference with binding of 5-HT to 5-HT2A receptors. 5-HT-mediated Ca2+ release was reduced by 80% when protein kinase C was activated by the phorbolester TPA (0.1 microM).; PMID 8808177, 11157082, 14654098, 10431683, 8627578, 9016798, 9272731)
4. HTR2B -- GNAQ (Binding GNAQ ---- HTR2B; 12810613 (Organ: heart) We have generated transgenic mice overexpressing the Gq-coupled 5-HT2B receptor specifically in heart. 12738797 (CellType: cardiomyocyte) Using cultured cardiomyocytes and 5-hydroxytryptamine (5-HT)2B-receptor knockout mice as an animal model of dilated cardiomyopathy, for the first time we show that serotonin via the Gq-coupled 5-HT2B-receptor protect cardiomyocytes against serum deprivation-induced apoptosis as manifested by DNA fragmentation, nuclear chromatin condensation, and TUNEL labeling.; PMID 12810613, 12738797)
5. PLC needs GNAQ (DirectRegulation GNAQ --+> PLC; 12524221 The AT1 receptor coupled to Gq leads to phospholipase C (PLC) activation and, in turn, production of inositol-1,4,5-triphosphate (IP3) and diacylglycerol, followed by Ca2+ mobilization and protein kinase C (PKC) activation.; PMID 12524221)
6. 1,4,5-Insp3 needs PLC (MolSynthesis PLC --+> 1,4,5-Insp3; 12917107 (Tissue: lens) Previous pharmacological evaluation of these sheep lens cultures indicated the presence of purinergic receptors ( 6 ); therefore, it was suspected that ATP activated a purinergic receptor-signaling pathway resulting in the activation of PLC generating IP3 and diacylglycerol. 11171588 As reported previously ( 1 ) an inhibitor of phospholipase C (PLC), U-73122 (2.5 أƒآƒأ‚آ¯أƒآ‚أ‚آ؟أƒآ‚أ‚آ½M), which inhibits IP3 production, significantly reduced spontaneous Ca2+ transients ( P < 0.05). 10199807 (Tissue: epithelia, CellLineName: cf) The P2Y2 receptor is a G protein-coupled receptor that activates the phospholipase C-dependent generation of inositol 1,4,5-trisphosphate and intracellular Ca2+ mobilization ( 5 , 35 ). 9973202 (CellLineName: H345) Binding of bombesin to its receptor in H345 cells is known to induce phospholipase C-mediated formation of the second messengers DAG and inositol 1,4,5-trisphosphate, which activate classic and novel isoforms of PKC and mobilize Ca 2+ , respectively (8 , 34 , 35) . 10706116 Activated phospholipase C metabolizes phosphatidylinositol bisphosphate to produce diacylglycerol and inositol 1,4,5-trisphosphate (7 , 8) . 16760378 (Organ: lung) PLC activation induces protein kinase C (PKC) activation and inositol 1,4,5-trisphosphate (IP 3 ) generation, which serve to increase intracellular Ca 2+ and sensitize and activate the cell's contractile machinery [ 19 , 20 ]. 12193412 (Organ: renal) Activation of phospholipase C increases the hydrolysis of PIP 2 to produce diacylglycerol and inositol 1,4,5-trisphosphate (IP 3 ). 9569230 (Tissue: glia) According to this model, mechanical stimulation of a cell activates both Ca2+-conducting channels, which allow the influx of extracellular Ca2+, and PLC, which generates IP3 in the stimulated cell.; PMID 12917107, 11171588, 10199807, 9973202, 10706116, 16760378, 12193412, 9569230)
7. 1,4,5-Insp3 leads to ITPR1 (Direct Regulation 1,4,5-Insp3 --+> ITPR1; 11017917 (CellType: myocyte) IP3 releases Ca2+ from intracellular stores by opening specific Ca2+ channels (IP3R). 12621039 (Organ: cerebellar, CellType: Brain Stem, CellLineName: ng108-15) It has been reported that IP3 binding to the IP3R is not cooperative ( 31 , 33 ), and the same property holds true for the wild-type receptor and all of the mutant receptors except D1-223 expressed in R23-11 cells (Table I ).; PMID 11017917, 12621039)
8. Calcium needs ITPR1 (MolTransport ITPR1 --+> CALCIUM; 10096607 Inositol 1,4,5-trisphosphate receptors (IP3R) are mediators of second messenger-induced intracellular calcium release. 12491767 IP3receptor (IP3R) works as an IP3 induced Ca2+ release channel and requires IP3 and Ca2+ as coagoinist. 7533300 (Tissue: skeletal muscle) Disrupting the IP3R-FKBP12 interaction increases Ca2+ flux through IP3R, an effect that is reversed by added FKBP12. 15201137 (Tissue: skeletal) Agonist-induced increase in gene expression and calcium release were blocked by the InsP(3)R inhibitors 2-aminoethoxydiphenyl borate and xestospongin C.; PMID 10096607, 12491767, 7533300, 15201137)
9. Calcium leads to RASGRP1 (Direct Regulation CALCIUM --+> RASGRP1; 11503142 CalDAG-GEFI and CalDAG-GEFII (identical to RasGRP) are novel, brain-enriched guanine nucleotide exchange factors (GEFs) that can be stimulated by calcium and diacylglycerol and that can activate small GTPases, including Ras and Rap1, molecules increasingly recognized as having signaling functions in neurons.; PMID 11503142)
10. Calcium leads to RASGRF1 (Direct Regulation CALCIUM --+> RASGRF1; 8756648 We have recently shown that the neuronal exchange factor p140 Ras-GRF becomes activated in vivo in response to elevated calcium levels.; PMID 8756648)
11. RAS (NRAS, HRAS, KRAS) needs RASGRP1 (dashed line; Regulation RASGRP1 --+> Ras; 11120810 (CellType: t cell, CellLineName: JURKAT) RasGRP can mediate Ras activation in response to TCR cross-linking in Jurkat T cells and RasGRP overexpression enhances TCR-mediated activation of ERK ( 23 ). 14532295 (CellType: keratinocyte) This result suggests that, although RasGRP1 can directly activate Ras in response to phorbol esters, PKC is still required for the downstream stimulation of the Raf/MEK/ERK pathway. 12070163 (CellType: t cell) Activated RasGRP ( 34 , 35 ) and PKCeta ( 36 , 37 ) in turn stimulate the Ras-ERK-AP-1 and NFkappaB pathways, respectively. 15604236 (CellType: keratinocyte) TPA may activate PLCe through Ras activation, which is mediated by RasGRP1, a TPA-regulated Ras-specific guanine nucleotide exchange factor (GEF) expressed in keratinocytes (13) . 10807788 (CellType: t cell) Here we show that RasGRP, a Ras activator that contains calcium-binding EF hands and a DAG-binding domain, is expressed in T cells. 12782630 Sos and RasGRP proteins are involved in linking the activation of membrane or cytoplasmic tyrosine kinases with the stimulation of Ras GTPases ( 8 ). 10777559 Both Ras-GRF and Ras-GRP/CalDAG-GEFII activate Ras and R-Ras; therefore, these GEFs appear to have two pathways for activation of JNK . 14970203 (CellLineName: WEHI 231) This could be due to synergy between RasGRP1-mediated Ras activation and parallel BCR-initiated signaling pathways not involving Ras activation.; PMID 14970203, 11120810, 14532295, 12070163, 15604236, 10807788, 12782630, 10777559)
12. RAF1 needs RAS (NRAS, HRAS, KRAS) (Direct Regulation Ras --+> RAF1; PMID 8710867, 9669024)
13. MAP2K2 needs RAF1 (Prot Modification RAF1 --+> MAP2K2; 10026206 Use of the specific MEK1/2 inhibitor, PD98059, which prevents Raf-mediated activation of MEK1/2 ( 42 ), allowed us to evaluate the role of the MEK/ERK pathway in CD40-mediated induction of IL-1eta and TNFalpha synthesis. 11124968 (CellType: promyelocyte) PMA-induced ERK activation is through a kinase cascade that requires Raf-1-dependent phosphorylation of MEK1/2 on serines 217 and 221 and MEK1/2-dependent phosphorylation of ERK1/2 on threonine 202 and tyrosine 204 ( 26 , 27 ). 7499206 PD 098059 inhibited the activation of MAPKK2 by Raf with a much higher IC value (50 أƒآƒأ‚آ¯أƒآ‚أ‚آ؟أƒآ‚أ‚آ½M) and did not inhibit the phosphorylation of other Raf or MEK kinase substrates, indicating that it exerts its effect by binding to the inactive form of MAPKK1. 11296227 (CellLineName: Sf9) Immunoprecipitated endogenous Raf-1 can phosphorylate MEK1 and -2 in vitro ( Howe et al ., 1992 ; Kyriakis et al ., 1992 ; Marais et al ., 1998 ) and the Raf/MEK/ERK cascade can be reconstituted in vitro using proteins expressed in Sf9 cells ( Macdonald et al ., 1993 ). 7797459 (CellType: fibroblast, CellLineName: PC 12) MEK1 and -2 are activated not only by Raf-1 and B-Raf ( 19 , 20 ) but also by the Mos protooncogene product( 21 , 22 ) , MEK kinase 1 (MEKK1) ( ) ( 23 ) , and other probably distinct, growth factor-stimulated activities( 24 , 25 ) .; PMID 10026206, 11124968, 7499206, 11296227, 7797459)
14. MAP2K1 needs RAF1 (Prot Modification RAF1 --+> MAP2K1; 10693929 (Tissue: cortex, CellType: neural, CellLineName: PC 12) PD098059 blocks activation of MEK1 by Raf (Dudley et al., 1995 ) and reduces NGF-induced differentiation in PC12 cells (Alessi et al., 1995 ; Pang et al., 1995 ), as well as BDNF-induced phosphorylation of extracellular signal-regulated kinase 2 in cortical neurons (Finkbeiner et al., 1997 ). 9885231 (CellType: leukocyte) In turn, Ras activates the serine/threonine kinase Raf. 11 Upon activation, Raf phosphorylates MEK1 and MEK2.; PMID 10693929, 9885231)
15. MAPK1 needs MAP2K2 (Prot Modification MAP2K2 --+> MAPK1; 12225966 (Tissue: muscle) We have recently reported that inhibition of muscle MAPKK1/2 (MEK1/2) abolishes isoproterenol-stimulated NKCC activity and ERK1/2 phosphorylation ( 31 ). 12393899 (Tissue: cortex, CellType: neural) To inhibit the ERK1/2 pathway, we applied PD98059, an inhibitor of MKK1 and MKK2 ( 30 ), which are upstream kinases that phosphorylate and activate ERK1/2.; PMID 12225966, 12393899)
16. MAPK3 needs MAP2K2 (Prot Modification MAP2K2 --+> MAPK3; 12730329 Two upstream dual specificity enzyme kinases MEK1/MEK2 (MAPKKs) phosphorylate threonine and tyrosine residues of ERK1/2 and initiate an ultrasensitive downstream phosphorylation cascade ( 25 ). 12496361 (Tissue: nerve, CellType: neural) Activated Ras associates with Raf that phosphorylates and activates the mitogen-activated protein (MAP) kinase kinases MEK1 and MEK2, which in turn phosphorylate the MAP kinases ERK1 and ERK2. 12832465 All together, these results indicated that MEK2 is not essential for cell proliferation and ERK1/ERK2 activation in response to mitogens. 12584202 Because MEK1/2 phosphorylates and activates p42/p44MAPK, the inhibitor would be expected to inhibit the phosphorylation of p42/p44MAPK and their downstream targets. 10650934 Cells were pretreated for 30 min with 10 أƒآƒأ‚آ¯أƒآ‚أ‚آ؟أƒآ‚أ‚آ½ M PD98059, an inhibitor of MEK1 and -2, the MAPK kinases that are responsible for activation of ERK1 and -2. 11238126 (CellLineName: AML) MEK-1/2 activation correlated with ERK-1/2 activation in 7 of 14 AML cell lines and 2 of 5 CML cell lines. 9927426 (CellType: fibroblast, CellLineName: PC 12) Both p42 and p44MAPK are activated by dual phosphorylation on a threonine and a tyrosine residue, achieved by the dual-specificity kinase MKK1/2. 11983682 (Organ: hippocampal, CellType: neural) Hippocampal neurons were treated with UO126, an inhibitor of MEK1 and MEK2, which can activate ERK1 and ERK2.; PMID 12730329, 12496361, 12832465, 12584202, 10650934, 11238126, 9927426, 11983682)
17. MAPKAPK2 needs MAPK1 (Prot Modification MAPK1 --+> MAPKAPK2; 14688255 This co-expression system was used previously in our laboratory to activate GST-RSK CTD ( 21 ), and ERK2 has been reported to activate MK2 ( 26 ). 8995385 (CellType: leukocyte) First, LY294002, which inhibited Erk-1 and 2 but not p38, failed to inhibit MAPKAPK-2. 8900202 (CellLineName: Pam 212) MBP is an efficient substrate for ERK1 and ERK2, whereas GST-cJun (1-169) includes the activating phosphorylation sites Ser-63 and Ser-73, which have been shown to be phosphorylated by SAPK/JNK but not by ERK1, ERK2, or p38 HOG1 ( 3 ). 2 Similarly, hsp27 is an efficient substrate for MAPKAPK2, which in turn is predominantly activated by p38 HOG1, although MAPKAPK2 can also be phosphorylated in vitro by ERK1 and ERK2 ( 29 , 30 ). -- Fig. 2. 14499342 (CellType: neutrophil) ERK phosphorylated MK2 in vitro and activated MK2 in f-methionyl-leucyl-phenylalanine (FMLP)-stimulated neutrophils. 8846784 (CellLineName: KB) In contrast, full-length GST-MAPKAP kinase-2 was phosphorylated at Thr25 (and not activated) by p42 MAPK, suggesting a role for the N-terminal domain in specifying activation by RK in vivo. 10625698 (Organ: ventricle, CellType: myocyte) Activated MAPK interacts with a number of downstream targets, including the p90 ribosomal S6 kinase (p90 Rsk ) ( 19 ) and MAPK-activated protein kinase-2 (MAPKAP-K2 ) ( 20 , 21 ), which are activated by ERK1/2 and p38 MAPK , respectively. 11463795 (Tissue: skeletal muscle, CellType: adipocyte) With respect to alternative non-PLD/PA mechanisms whereby ERK could conceivably activate PKC-eta/ , it has been reported that ERK-activated MAPK-activated kinase-2 ( 34 , 35 ) and MSK-1 ( 36 ) can act like PDK-1 and/or PDK-2 and phosphorylate PKB on serine 308 and threonine 473 residues.; PMID 14688255, 8995385, 8900202, 14499342, 8846784, 10625698, 11463795)
18. GATA4 needs MAPK1 (Prot Modification MAPK1 --+> GATA4; 14729955 (CellType: cardiomyocyte) Collectively, these data indicate that ERK2-mediated phosphorylation of serine 105 in GATA4 directly influences DNA binding activity. 15967790 GATA-4 also is phosphorylated by ERK in cardiomyocytes ( 27 ). 12446726 (Organ: heart, CellType: myocyte) Activation of MEK1/ERK1/ERK2 either by agonist stimulation or by expression of a constitutively active form of MEK1 results in phosphorylation of GATA-4 at serine residue 105 ( 38 ). 12239105 (Organ: heart) GATA4 transcriptional activity is stimulated through phosphorylation by ERK1/2 and p38 MAPK, although phosphorylation by GSK3? negatively regulates GATA4 activity. 11827958 (Organ: heart, Tissue: muscle) ERK inhibition with PD98059 (20 ?أƒآƒأ‚آ¯أƒآ‚أ‚آ؟أƒآ‚أ‚آ½ M ) slightly decreased p38-induced GATA-4 binding to BNP gene. 12724418 (Organ: heart, Tissue: muscle, CellLineName: HL-1) Activation of MEK1/ERK1/ERK2 either by agonist stimulation or by expression of a constitutively active form of MEK1 results in phosphorylation of GATA-4 at serine residue 105 ( 38 ).; PMID 14729955, 15967790, 12446726, 12239105, 11827958, 12724418)
19. ELK1 needs MAPK1 (Prot Modification MAPK1 --+> ELK1; 10463587 MAP kinase (MAPK/ERK) phosphorylates Elk-1, which is part of the ternary complex factor that binds to the serum response element in the fos promotor; JNK phosphorylates c-Jun, Elk-1, and ATF-2; and p38 kinase phosphorylates both ternary-complex-factor /Elk-1 and ATF-2. 11520792 (CellType: monocyte) TCFs, such as Elk-1, Sap-1, and Fli-1, are targets of the MAPK pathway. 36 , 37 Our data indicated that phosphorylation of Elk-1 by the MEK-ERK1/2 pathway induces Egr-1 expression in LPS-stimulated monocytes and subsequent TF gene expression. 11812784 (Organ: renal, Tissue: stroma, CellType: b cell, CellLineName: JEG3) Activated ERK1/2 phosphorylated Elk-1, which involves in the induction of the growth-related genes, suggesting that stimulative effects of low-dose irradiation were mediated by ERK1/2 activation. 11090049 (Organ: umbilical vein, Tissue: smooth muscle, CellType: fibroblast) Therefore, it has been proposed that Elk1-dependent gene activation can occur independently of SRE/SRF if it can bind to the promoter efficiently. 50 This proposition is supported by the finding that the phosphorylation of Elk1 by ERK2 increases its ability to bind to DNA without interacting with SRF 54 , 55 and by the fact that Elk1 binding is facilitated in transfection experiments with a reporter gene containing multiple high-affinity Elk1 binding sites 40 , 56 or phosphorylation in its C-terminus. 55 , 57 Even though the 9E3/cCAF promoter does not contain an SRE, Elk1 binds to the Elk1 elements and activates transcription, suggesting that thrombin-induced Elk1 activation does not require cooperation with SRF.; PMID 10463587, 11520792, 11812784, 11090049)
20. SRF needs MAPKAPK2 (Prot Modification MAPKAPK2 --+> SRF; 10318869 MAPKAP Kinase 2 Phosphorylates Serum Response Factor in Vitro and in Vivo * Olaf Heidenreich , Armin Neininger أƒآƒأ‚آ¯أƒآ‚أ‚آ؟أƒآ‚أ‚آ½ ** , Gerhard Schratt , Raymund Zinck أƒآƒأ‚آ¯أƒآ‚أ‚آ؟أƒآ‚أ‚آ½ || , Michael A. 12808055 MAPKAP kinase 2 phosphorylates serum response factor in vitro and in vivo.; PMID 10318869, 12808055)
21. SRF -- ELK4 (Binding ELK4 ---- SRF; PMID 11846562, 11406578)
22. ELK1 -- SRF (Binding ELK1 ---- SRF; 11053438 (Tissue: serum) Activation of Transcription Factor Elk1 during Thapsigargin-induced pip92 Expression-- Previous studies have shown that serum response element (SRE ) present in the pip92 promoter can interact with recombinant serum response factor (SRF ) and Elk1 proteins forming a tertiary complex ( 16 , 25 ). 11839761 (Tissue: serum) When phosphorylated by ERK2, Elk-1 forms a complex with the serum response factor and binds the serum response promoter element to enhance transcription from the c- fos promoter. 10477597 Also, they phosphorylate Elk1, which interacts with the serum response factor and participates in c- fos activation (reviewed in Refs. 18 and 19 ). 12600988 First, it has been concluded from many transfection (permanent and transient) experiments that the serum response factor-ELK1 complex, likely also including the nearby AP-1 proteins, is required for the optimal transcriptional response to growth factors and to phorbol esters (TPA ). 11245588 The three MAP kinase pathways regulate AP-1 activity both by increasing the transcription of the jun and fos genes and by phosphorylation of newly synthesized AP-1 transcription complexes. c-Fos gene transcription is activated by the cooperative interaction of Elk-1 with the serum response factor (SRF).; PMID 11053438, 11839761, 10477597, 12600988, 11245588)
23. MAPKAPK2 needs MAPK3 (Prot Modification MAPK3 --+> MAPKAPK2; 7592979 In this article we use a recombinant glutathione S -transferase (GST)-MAPKAP kinase 2-fusion protein and various mutants to study the mechanism of activation of MAPKAP kinase 2 by p44 (ERK1) and p38/40 (RK) in vitro . 10753939 The ERK1 and ERK2 activator, MEK1 , has also been observed to activate MAPKAPK2 ( 58 ).; PMID 7592979, 10753939)
24. GATA4 needs MAPK3 (Prot Modification MAPK3 --+> GATA4; 10788492 (Organ: heart, CellType: myocyte) In this regard, it is noteworthy that GATA-4 protein has multiple ERK1/2 phosphorylation sites ( 31 ). 14681544 (CellType: cardiomyocyte) In cardiomyocytes, GATA-4 activity is positively regulated via phosphorylation at serine 105 by mitogen-activated kinases (MAPK), ERK1/ERK2, and p38 MAPK ( 90 , 91 ).; PMID 10788492, 14681544)
25. ELK4 needs MAPK3 (Prot Modification MAPK3 --+> ELK4; 9130707 Sap-1a is phosphorylated by ERK-1.; PMID 9130707)
26. ELK1 needs MAPK3 (Prot Modification MAPK3 --+> ELK1; 11463794 (CellLineName: COS-7) A, phosphorylation of Elk1 by HA-ERK1 and HA-ERK1b. 12498787 Since Erk1 and Erk2 regulate transcription from the Fos serum response element (SRE) by phosphorylating the ternary complex factors Elk-1 and SAP-1 ( Treisman, 1995 ), we examined the effect of integrin ligation on the Fos SRE. 12032150 (Organ: kidney, CellLineName: Madin Darby) In the nucleus, activated ERK1/2 continuously phosphorylate Elk-1, leading to the prolonged expression of c- fos , which results in the expression of several genes such as matrix metalloproteinase (mmp)-9 ; MMP-9 activity is required for the induction of the cell motility response. 11297525 (Tissue: marrow) In addition, the activation of ERK1/2 correlated with increased activation of the downstream transcription factor Elk-1. 11782488 (Tissue: cortex, CellType: neural, CellLineName: PC 12) It was also reported that BMK1 activation is required for neurotrophin stimulation of MEF2C in both cortical neurons and PC12 cells, distinct from ERK1/2-induced activation of Elk1 and CREB transcription factors ( 30 ). 11751459 (Tissue: lymph, CellLineName: reh) On bryo 1 treatment, the activity of ERK2 (p42) rapidly increased, with ERK1 (p44) protein levels remaining constant. p44/42 immunoprecipitates from lysates of bryo 1-treated cells had increased their ability to phosphorylate the transcription factor Elk-1. 10024371 (Organ: liver, Tissue: fat, CellType: eosinophil, CellLineName: CWSV1) Induction of the SRE occurs upon formation of a ternary complex with serum response factor, p62 TCF , and the SRE. 118 ERK1/2 was shown to phosphorylate p62 TCF (also known as elk-1 or SAP-1), resulting in enhanced ternary complex formation. 119 Thus, the SRE present in the c- fos promoter may be regulated by angiotensin II??????stimulated ERK1/2 phosphorylation of p62 TCF , as shown for EGF. 119 Activation of ERK1/2 requires activation of Ras and Raf, events that are regulated by tyrosine phosphorylation.; PMID 11463794, 12498787, 12032150, 11297525, 11782488, 11751459, 10024371)